Caption: Biological network of Ras‐GTP pathway. Yellow boxes with names are protein molecules. We first start on the top left of the circuit inside the dotted box with RD, a short form for Ras‐GDP, and RT for Ras‐GTP. The interactions inside the dotted box show the new reaction for the interaction between Ira2 and Cyr1, ATP and Cyr1, which plays a vital role in forming cAMP. Subsequently, the other module outside the box is the derepression of PKA by cAMP that releases the catalytic C part of the PKA and downregulates cAMP through phosphodiesteRases PDE‐1 and 2 to form a negative feedback loop. The ri's represent the rates of the reactions based on mass action kinetic laws. In detail, Ras‐GDP is converted to RT, the Ras‐GTP, by the enzyme cdc25. The enzyme Ira2 carries out the reverse reaction. Cyr1, the enzyme adenyl‐cyclase, binds to Ira2 to form a complex C5 to arrest the conversion of Ras‐GTP to Ras‐GDP, and thereby reduce its activity. Cyr1 also binds to ATP, which forms an inactive complex C6. This inactive complex C6 binds to RT to form a trimer C7 that facilitates cAMP formation. The competition between complexes C5 and C6 decides the RT activity and cAMP formation. This tug‐of‐war for RTP by C5 and C6 leads to a positive feedback loop that generates bistability for the choice of parameters. Both cAMP and ATP undergo first‐order exponential degradation. ri are the rates of the reaction. The only role of cAMP is to derepress the catalytic part of PKA from the regulatory part by a sequence of steps that forms complexes C13–C16. The final complex C16 dissociates PKA and ejects out cAMP. The catalytic part of PKA involves cAMP degradation through negative feedback that involves low‐affinity phosphodiesteRases‐1 (PDE1) and gets converted to AMP. The high‐affinity phosphodiester Rase‐2 (PDE2) also converts cAMP to AMP to maintain the cAMP homeostasis. Note that we do not provide the details of the enzymatic conversion of PDE1 to PDE1P and have given only the rates ri's.
Paper: A mathematical model captures the role of adenyl cyclase Cyr1 and guanidine exchange factor Ira2 in creating a growth‐to‐hyphal bistable switch in Candida albicans . K Sriram. FEBS Open Bio. 2022 Oct;12(10):1700-1716. PMC9527597, F1
Pathway figure: Mathematical model captures the role of adenyl cyclase Cyr1 and guanidine exchange factor Ira2 in creating a growth‐to‐hyphal bistable switch in Candida albicans
